Candidate Homo sapiens genes, from OCR of the figure and alias matching: FOXO1, FOXO3, F3

Caption: Regulation of insulin signaling pathway in adipocytes in healthy and obese (pathologic) subjects. In the former case, the induction of mTORC1 by insulin results in the inhibition of autophagy. The inhibition of autophagy induces a “browning” phenotype in adipocytes. During obesity, ER stress, hypoxia and inflammation stimulate insulin resistance, resulting in the inhibition of mTORC1, followed by the induction of autophagy. Autophagy improves adipocyte function by eliminating damaged organelles and misfolded proteins and preventing pro-inflammatory responses. In addition, the excessive stimulation of autophagy can increase energy storage by adipocytes and promote cell death
Paper: Relationship Between Dietary Nutrient Intake and Autophagy—Related Genes in Obese Humans: A Narrative Review. Martyna Bednarczyk, et al. Nutrients. 2024 Dec;16(23). PMC11643440, F2
Pathway figure: Insulin signaling pathway in adipocytes in healthy and obese (pathologic) subjects
